Organism: Homo sapiens
Source: DisGeNet, disease

Members (4):
- ADORA2A, GABRB3, LMX1B, MEIS1

Category: Primary Insomnia